Dextran Sulfate (part 9 of 16)
Mus musculus, Comparative Toxicogenomics Database, MeSH D016264

- [Cholecalciferol co-treated with Dextran Sulfate] results in increased expression of NFE2L2 protein (PMID 33974900)
- gingerenone A inhibits the reaction [Dextran Sulfate results in decreased expression of NFE2L2 protein] (PMID 36135333)
- NFE2L2 affects the susceptibility to Dextran Sulfate (PMID 20404090)
- NFE2L2 protein affects the reaction [Butylated Hydroxyanisole affects the reaction [Dextran Sulfate affects the expression of TNF protein]] (PMID 30844440)
- NFE2L2 protein affects the reaction [Butylated Hydroxyanisole inhibits the reaction [Dextran Sulfate results in increased expression of PTGS2 protein]] (PMID 30844440)
- NFE2L2 protein affects the reaction [Resveratrol affects the reaction [Dextran Sulfate affects the expression of TNF protein]] (PMID 30844440)
- NFE2L2 protein affects the reaction [Resveratrol inhibits the reaction [Dextran Sulfate results in increased expression of PTGS2 protein]] (PMID 30844440)
- NFE2L2 protein affects the susceptibility to [Azoxymethane co-treated with Dextran Sulfate] (PMID 30844440)
- NFE2L2 results in decreased susceptibility to [Dextran Sulfate co-treated with Azoxymethane] (PMID 23056183)
- Qingdai compound inhibits the reaction [Dextran Sulfate results in decreased expression of NFE2L2 mRNA] (PMID 31737179)
- sinpeinine A inhibits the reaction [[Azoxymethane co-treated with Dextran Sulfate] affects the localization of NFE2L2 protein] (PMID 39551424)
- tussilagone inhibits the reaction [Dextran Sulfate results in decreased expression of NFE2L2 protein] (PMID 30142311)
- monotropein inhibits the reaction [Dextran Sulfate affects the localization of NFKB1 protein] (PMID 23261679)
- Sulfasalazine inhibits the reaction [Dextran Sulfate results in increased phosphorylation of NFKB1 protein] (PMID 38764152)
- 17-hydroxy-4,7,10,13,15,19-docosahexaenoic acid inhibits the reaction [Dextran Sulfate results in increased expression of NFKBIA mRNA] (PMID 21724996)
- biochanin A inhibits the reaction [Dextran Sulfate results in increased phosphorylation of NFKBIA protein] (PMID 38764152)
- Dextran Sulfate results in increased phosphorylation of and results in increased degradation of NFKBIA protein (PMID 23261679)
- Erianin inhibits the reaction [Dextran Sulfate results in increased phosphorylation of NFKBIA protein] (PMID 32272095)
- evodiamine inhibits the reaction [Dextran Sulfate results in increased phosphorylation of NFKBIA protein] (PMID 35362542)
- flavokawain B inhibits the reaction [Dextran Sulfate results in decreased expression of NFKBIA protein] (PMID 38583725)
- geraniol inhibits the reaction [Dextran Sulfate results in increased phosphorylation of NFKBIA protein] (PMID 26190278)
- monotropein inhibits the reaction [Dextran Sulfate results in increased phosphorylation of NFKBIA protein] (PMID 23261679)
- notoginsenoside R1 inhibits the reaction [Dextran Sulfate results in increased phosphorylation of NFKBIA protein] (PMID 25472953)
- nuciferine inhibits the reaction [Dextran Sulfate results in increased phosphorylation of NFKBIA protein] (PMID 36577154)
- resolvin D1 inhibits the reaction [Dextran Sulfate results in increased expression of NFKBIA mRNA] (PMID 21724996)
- resolvin D2 inhibits the reaction [Dextran Sulfate results in increased expression of NFKBIA mRNA] (PMID 21724996)
- Resveratrol inhibits the reaction [Dextran Sulfate results in increased phosphorylation of NFKBIA protein] (PMID 19940103)
- Sulfasalazine inhibits the reaction [Dextran Sulfate results in increased phosphorylation of NFKBIA protein] (PMID 32272095, 35362542)
- Erianin inhibits the reaction [Dextran Sulfate results in increased expression of NGP protein] (PMID 32272095)
- evodiamine inhibits the reaction [Dextran Sulfate results in decreased expression of NGP protein] (PMID 35362542)
- [titanium dioxide co-treated with Azoxymethane co-treated with Dextran Sulfate] results in decreased expression of NID2 mRNA (PMID 29950665)
- evodiamine inhibits the reaction [Dextran Sulfate results in increased expression of NIPSNAP1 protein] (PMID 35362542)
- celastrol inhibits the reaction [[Dextran Sulfate co-treated with Azoxymethane] results in increased expression of NKD1 mRNA] (PMID 31715269)
- [Dextran Sulfate co-treated with Azoxymethane] results in increased expression of NKD1 mRNA (PMID 31715269)
- [titanium dioxide co-treated with Azoxymethane co-treated with Dextran Sulfate] results in increased expression of NKX2-2 mRNA (PMID 29950665)
- [titanium dioxide co-treated with Azoxymethane co-treated with Dextran Sulfate] results in decreased expression of NLGN1 mRNA (PMID 29950665)
- [titanium dioxide co-treated with Azoxymethane co-treated with Dextran Sulfate] results in decreased expression of NLGN3 mRNA (PMID 29950665)
- Erianin inhibits the reaction [Dextran Sulfate results in decreased expression of NLN protein] (PMID 32272095)
- [titanium dioxide co-treated with Azoxymethane co-treated with Dextran Sulfate] results in decreased expression of NLRP1A mRNA (PMID 29950665)
- [Dextran Sulfate co-treated with Lipopolysaccharides] results in increased expression of NLRP3 protein (PMID 27611972)
- [Dextran Sulfate co-treated with Zearalenone] results in increased expression of NLRP3 mRNA (PMID 30270565)
- [Dextran Sulfate co-treated with Zearalenone] results in increased expression of NLRP3 protein (PMID 30270565)
- Dextran Sulfate inhibits the reaction [Zearalenone results in increased expression of NLRP3 mRNA] (PMID 30270565)
- [HU 308 co-treated with Dextran Sulfate] affects the expression of NLRP3 protein (PMID 27611972)
- hydroxysafflor yellow A inhibits the reaction [Dextran Sulfate results in increased expression of NLRP3 protein] (PMID 37001609)
- Mesalamine inhibits the reaction [Dextran Sulfate results in increased expression of NLRP3 protein] (PMID 37001609)
- nuciferine inhibits the reaction [Dextran Sulfate results in increased expression of NLRP3 protein] (PMID 36577154)
- Sulfasalazine inhibits the reaction [Dextran Sulfate results in increased expression of NLRP3 protein] (PMID 36577154)
- Zearalenone inhibits the reaction [Dextran Sulfate results in increased expression of NLRP3 mRNA] (PMID 30270565)
- Zearalenone inhibits the reaction [Dextran Sulfate results in increased expression of NLRP3 protein] (PMID 30270565)
- [titanium dioxide co-treated with Azoxymethane co-treated with Dextran Sulfate] results in decreased expression of NMB mRNA (PMID 29950665)
- evodiamine inhibits the reaction [Dextran Sulfate results in increased expression of NME1 protein] (PMID 35362542)
- [titanium dioxide co-treated with Azoxymethane co-treated with Dextran Sulfate] results in increased expression of NMUR2 mRNA (PMID 29950665)
- [2-amino-1-methyl-6-phenylimidazo(4,5-b)pyridine co-treated with Dextran Sulfate] results in increased expression of NOS2 protein (PMID 15459021)
- 3,3',4,5'-tetrahydroxystilbene inhibits the reaction [Dextran Sulfate results in increased expression of NOS2 protein] (PMID 20155626)
- 7-hydroxyl-1-methylindole-3-acetonitrile inhibits the reaction [Dextran Sulfate results in increased expression of NOS2 protein] (PMID 36543318)
- apigenin-6,8-di-C-glycopyranoside inhibits the reaction [Dextran Sulfate results in increased expression of NOS2 protein] (PMID 30972795)
- [Azoxymethane co-treated with Dextran Sulfate] results in decreased expression of NOS2 mRNA (PMID 25026504)
- [Azoxymethane co-treated with Dextran Sulfate] results in decreased expression of NOS2 protein (PMID 25026504)
- [Azoxymethane co-treated with Dextran Sulfate] results in increased expression of NOS2 mRNA (PMID 17438113)
- Dexamethasone inhibits the reaction [Dextran Sulfate results in increased expression of NOS2 mRNA] (PMID 25448682)
- dihydrotanshinone I inhibits the reaction [Dextran Sulfate results in increased expression of NOS2 protein] (PMID 29496522)
- fraxinellone inhibits the reaction [Dextran Sulfate results in increased expression of NOS2 mRNA] (PMID 25448682)
- geraniol inhibits the reaction [Dextran Sulfate results in increased expression of NOS2 protein] (PMID 26190278)
- GW 506033X inhibits the reaction [Dextran Sulfate results in increased expression of NOS2 mRNA] (PMID 27920257)
- isoliquiritigenin inhibits the reaction [[Azoxymethane co-treated with Dextran Sulfate] results in decreased expression of NOS2 mRNA] (PMID 25026504)
- isoliquiritigenin inhibits the reaction [[Azoxymethane co-treated with Dextran Sulfate] results in decreased expression of NOS2 protein] (PMID 25026504)
- ligustilide inhibits the reaction [Dextran Sulfate results in increased activity of NOS2 protein] (PMID 33130971)
- Mesalamine inhibits the reaction [Dextran Sulfate results in increased activity of NOS2 protein] (PMID 33130971)
- Mesalamine inhibits the reaction [Dextran Sulfate results in increased expression of NOS2 protein] (PMID 36543318)
- Minocycline inhibits the reaction [Dextran Sulfate results in increased expression of NOS2 mRNA] (PMID 19285099)
- Minocycline inhibits the reaction [Dextran Sulfate results in increased expression of NOS2 protein] (PMID 19285099)
- monotropein inhibits the reaction [Dextran Sulfate results in increased expression of NOS2 protein] (PMID 23261679)
- NOS2 protein affects the susceptibility to Dextran Sulfate (PMID 17449036)
- notoginsenoside R1 inhibits the reaction [Dextran Sulfate results in increased expression of NOS2 mRNA] (PMID 25472953)
- Plant Extracts inhibits the reaction [Dextran Sulfate results in increased expression of NOS2 protein] (PMID 26631293)
- Qingdai compound inhibits the reaction [Dextran Sulfate results in increased expression of NOS2 mRNA] (PMID 32033881)
- RELA protein affects the reaction [Dextran Sulfate results in increased expression of NOS2 mRNA] (PMID 27920257)
- Resveratrol inhibits the reaction [Dextran Sulfate results in increased expression of NOS2 mRNA] (PMID 38437956)
- Resveratrol inhibits the reaction [Dextran Sulfate results in increased expression of NOS2 protein] (PMID 20132809, 20155626)
- Sulfasalazine inhibits the reaction [Dextran Sulfate results in increased expression of NOS2 protein] (PMID 30972795)
- thiamet G promotes the reaction [Dextran Sulfate results in increased expression of NOS2 mRNA] (PMID 38437956)
- tussilagone inhibits the reaction [Dextran Sulfate results in increased expression of NOS2 mRNA] (PMID 30142311)
- tussilagone inhibits the reaction [Dextran Sulfate results in increased expression of NOS2 protein] (PMID 30142311)
- Ursodeoxycholic Acid inhibits the reaction [[Azoxymethane co-treated with Dextran Sulfate] results in increased expression of NOS2 mRNA] (PMID 17438113)
- [titanium dioxide co-treated with Azoxymethane co-treated with Dextran Sulfate] results in decreased expression of NOS3 mRNA (PMID 29950665)
- celastrol inhibits the reaction [[Dextran Sulfate co-treated with Azoxymethane] results in increased expression of NOTUM mRNA] (PMID 31715269)
- [Dextran Sulfate co-treated with Azoxymethane] results in increased expression of NOTUM mRNA (PMID 31715269)
- Erianin inhibits the reaction [Dextran Sulfate results in increased expression of NPL protein] (PMID 32272095)
- [Benzo(a)pyrene co-treated with Dextran Sulfate] results in increased expression of NPTX1 mRNA (PMID 26271895)
- [titanium dioxide co-treated with Azoxymethane co-treated with Dextran Sulfate] results in decreased expression of NPY mRNA (PMID 29950665)
- [titanium dioxide co-treated with Azoxymethane co-treated with Dextran Sulfate] results in decreased expression of NPY1R mRNA (PMID 29950665)
- [titanium dioxide co-treated with Azoxymethane co-treated with Dextran Sulfate] results in increased expression of NPY2R mRNA (PMID 29950665)
- gingerenone A inhibits the reaction [Dextran Sulfate results in decreased expression of NQO1 protein] (PMID 36135333)
- [titanium dioxide co-treated with Azoxymethane co-treated with Dextran Sulfate] results in increased expression of NR1H4 mRNA (PMID 29950665)
- [titanium dioxide co-treated with Azoxymethane co-treated with Dextran Sulfate] results in increased expression of NR1I2 mRNA (PMID 29950665)
- [titanium dioxide co-treated with Azoxymethane co-treated with Dextran Sulfate] results in increased expression of NR5A2 mRNA (PMID 29950665)
- [titanium dioxide co-treated with Azoxymethane co-treated with Dextran Sulfate] results in decreased expression of NRP1 mRNA (PMID 29950665)
- [titanium dioxide co-treated with Azoxymethane co-treated with Dextran Sulfate] results in decreased expression of NTNG1 mRNA (PMID 29950665)
- [titanium dioxide co-treated with Azoxymethane co-treated with Dextran Sulfate] results in increased expression of NTS mRNA (PMID 29950665)
- [Dextran Sulfate co-treated with bisphenol A] results in decreased expression of NUCB1 protein (PMID 35999755)
- Erianin inhibits the reaction [Dextran Sulfate results in decreased expression of NUDT16 protein] (PMID 32272095)
- evodiamine inhibits the reaction [Dextran Sulfate results in increased expression of NUP133 protein] (PMID 35362542)
- Erianin inhibits the reaction [Dextran Sulfate results in increased expression of NUP205 protein] (PMID 32272095)
- evodiamine inhibits the reaction [Dextran Sulfate results in increased expression of NUP93 protein] (PMID 35362542)
- evodiamine inhibits the reaction [Dextran Sulfate results in decreased expression of NXN protein] (PMID 35362542)
- [Dextran Sulfate co-treated with bisphenol A] results in increased expression of OBP1A protein (PMID 35999755)
- 7-hydroxyl-1-methylindole-3-acetonitrile inhibits the reaction [Dextran Sulfate results in decreased expression of OCLN protein] (PMID 36543318)
- biochanin A inhibits the reaction [Dextran Sulfate results in decreased expression of OCLN protein] (PMID 38648921)
- Cadmium promotes the reaction [Dextran Sulfate results in decreased expression of OCLN mRNA] (PMID 32711312)
- Cadmium promotes the reaction [Dextran Sulfate results in decreased expression of OCLN protein] (PMID 32711312)
- daphnetin inhibits the reaction [Dextran Sulfate results in decreased expression of OCLN protein] (PMID 37209277)
- [Dietary Fats co-treated with Dextran Sulfate] results in increased expression of OCLN protein (PMID 35439472)
- fucoxanthin inhibits the reaction [Dextran Sulfate results in decreased expression of OCLN protein] (PMID 39719254)
- HU 211 inhibits the reaction [Dextran Sulfate results in decreased expression of OCLN mRNA] (PMID 27995407)
- hydroxysafflor yellow A inhibits the reaction [Dextran Sulfate results in decreased expression of OCLN protein] (PMID 37001609)
- isomaltulose inhibits the reaction [Dextran Sulfate results in decreased expression of OCLN mRNA] (PMID 35894244)
- isomaltulose inhibits the reaction [Dextran Sulfate results in decreased expression of OCLN protein] (PMID 35894244)
- Mesalamine inhibits the reaction [Dextran Sulfate results in decreased expression of OCLN protein] (PMID 39719254)
- nitazoxanide inhibits the reaction [Dextran Sulfate results in decreased expression of OCLN protein] (PMID 38663798)
- obeticholic acid promotes the reaction [[Dietary Fats co-treated with Dextran Sulfate] results in increased expression of OCLN protein] (PMID 35439472)
- Resveratrol inhibits the reaction [Dextran Sulfate results in decreased expression of OGA protein] (PMID 38437956)
- thiamet G inhibits the reaction [Dextran Sulfate results in decreased expression of OGA protein] (PMID 38437956)
- Resveratrol inhibits the reaction [Dextran Sulfate results in increased expression of OGT protein] (PMID 38437956)
- thiamet G inhibits the reaction [Dextran Sulfate results in increased expression of OGT protein] (PMID 38437956)
- [titanium dioxide co-treated with Azoxymethane co-treated with Dextran Sulfate] results in increased expression of OLFR100 mRNA (PMID 29950665)
- [titanium dioxide co-treated with Azoxymethane co-treated with Dextran Sulfate] results in decreased expression of OLFR197 mRNA (PMID 29950665)
- [titanium dioxide co-treated with Azoxymethane co-treated with Dextran Sulfate] results in decreased expression of OPN1MW mRNA (PMID 29950665)
- [titanium dioxide co-treated with Azoxymethane co-treated with Dextran Sulfate] results in decreased expression of OPRD1 mRNA (PMID 29950665)
- [titanium dioxide co-treated with Azoxymethane co-treated with Dextran Sulfate] results in increased expression of OPRK1 mRNA (PMID 29950665)
- [titanium dioxide co-treated with Azoxymethane co-treated with Dextran Sulfate] results in increased expression of OR10AD1 mRNA (PMID 29950665)
- [titanium dioxide co-treated with Azoxymethane co-treated with Dextran Sulfate] results in decreased expression of OR10AG57 mRNA (PMID 29950665)
- [titanium dioxide co-treated with Azoxymethane co-treated with Dextran Sulfate] results in increased expression of OR10AL6 mRNA (PMID 29950665)
- [titanium dioxide co-treated with Azoxymethane co-treated with Dextran Sulfate] results in increased expression of OR10B1 mRNA (PMID 29950665)
- [titanium dioxide co-treated with Azoxymethane co-treated with Dextran Sulfate] results in increased expression of OR10D5 mRNA (PMID 29950665)
- [titanium dioxide co-treated with Azoxymethane co-treated with Dextran Sulfate] results in decreased expression of OR10H28 mRNA (PMID 29950665)
- [titanium dioxide co-treated with Azoxymethane co-treated with Dextran Sulfate] results in decreased expression of OR10J3 mRNA (PMID 29950665)
- [titanium dioxide co-treated with Azoxymethane co-treated with Dextran Sulfate] results in increased expression of OR10V5 mRNA (PMID 29950665)
- [titanium dioxide co-treated with Azoxymethane co-treated with Dextran Sulfate] results in increased expression of OR11A4 mRNA (PMID 29950665)
- [titanium dioxide co-treated with Azoxymethane co-treated with Dextran Sulfate] results in increased expression of OR11G7 mRNA (PMID 29950665)
- [titanium dioxide co-treated with Azoxymethane co-treated with Dextran Sulfate] results in decreased expression of OR11M3 mRNA (PMID 29950665)
- [titanium dioxide co-treated with Azoxymethane co-treated with Dextran Sulfate] results in increased expression of OR11N2 mRNA (PMID 29950665)
- [titanium dioxide co-treated with Azoxymethane co-treated with Dextran Sulfate] results in increased expression of OR12J3 mRNA (PMID 29950665)
- [titanium dioxide co-treated with Azoxymethane co-treated with Dextran Sulfate] results in decreased expression of OR12K5 mRNA (PMID 29950665)
- [titanium dioxide co-treated with Azoxymethane co-treated with Dextran Sulfate] results in decreased expression of OR12K7 mRNA (PMID 29950665)
- [titanium dioxide co-treated with Azoxymethane co-treated with Dextran Sulfate] results in decreased expression of OR13A17 mRNA (PMID 29950665)
- [titanium dioxide co-treated with Azoxymethane co-treated with Dextran Sulfate] results in decreased expression of OR13A18 mRNA (PMID 29950665)
- [titanium dioxide co-treated with Azoxymethane co-treated with Dextran Sulfate] results in decreased expression of OR13A20 mRNA (PMID 29950665)
- [titanium dioxide co-treated with Azoxymethane co-treated with Dextran Sulfate] results in increased expression of OR13A24 mRNA (PMID 29950665)
- [titanium dioxide co-treated with Azoxymethane co-treated with Dextran Sulfate] results in decreased expression of OR13C25 mRNA (PMID 29950665)
- [titanium dioxide co-treated with Azoxymethane co-treated with Dextran Sulfate] results in increased expression of OR13L2 mRNA (PMID 29950665)
- [titanium dioxide co-treated with Azoxymethane co-treated with Dextran Sulfate] results in increased expression of OR13P3 mRNA (PMID 29950665)
- [titanium dioxide co-treated with Azoxymethane co-treated with Dextran Sulfate] results in increased expression of OR13P5 mRNA (PMID 29950665)
- [titanium dioxide co-treated with Azoxymethane co-treated with Dextran Sulfate] results in increased expression of OR14J10 mRNA (PMID 29950665)
- [titanium dioxide co-treated with Azoxymethane co-treated with Dextran Sulfate] results in increased expression of OR14J7 mRNA (PMID 29950665)
- [titanium dioxide co-treated with Azoxymethane co-treated with Dextran Sulfate] results in increased expression of OR1AD1 mRNA (PMID 29950665)
- [titanium dioxide co-treated with Azoxymethane co-treated with Dextran Sulfate] results in increased expression of OR1B1 mRNA (PMID 29950665)
- [titanium dioxide co-treated with Azoxymethane co-treated with Dextran Sulfate] results in decreased expression of OR1E1F mRNA (PMID 29950665)
- [titanium dioxide co-treated with Azoxymethane co-treated with Dextran Sulfate] results in increased expression of OR1E26 mRNA (PMID 29950665)
- [titanium dioxide co-treated with Azoxymethane co-treated with Dextran Sulfate] results in increased expression of OR1F19 mRNA (PMID 29950665)
- [titanium dioxide co-treated with Azoxymethane co-treated with Dextran Sulfate] results in decreased expression of OR1J10 mRNA (PMID 29950665)
- [titanium dioxide co-treated with Azoxymethane co-treated with Dextran Sulfate] results in increased expression of OR1J13 mRNA (PMID 29950665)
- [titanium dioxide co-treated with Azoxymethane co-treated with Dextran Sulfate] results in decreased expression of OR1J15 mRNA (PMID 29950665)
- [titanium dioxide co-treated with Azoxymethane co-treated with Dextran Sulfate] results in increased expression of OR1M1 mRNA (PMID 29950665)
- [titanium dioxide co-treated with Azoxymethane co-treated with Dextran Sulfate] results in decreased expression of OR1O2 mRNA (PMID 29950665)
- [titanium dioxide co-treated with Azoxymethane co-treated with Dextran Sulfate] results in increased expression of OR1Q1 mRNA (PMID 29950665)
- [titanium dioxide co-treated with Azoxymethane co-treated with Dextran Sulfate] affects the expression of OR1R1 mRNA (PMID 29950665)
- [titanium dioxide co-treated with Azoxymethane co-treated with Dextran Sulfate] results in decreased expression of OR1S2 mRNA (PMID 29950665)
- [titanium dioxide co-treated with Azoxymethane co-treated with Dextran Sulfate] results in decreased expression of OR2A54 mRNA (PMID 29950665)
- [titanium dioxide co-treated with Azoxymethane co-treated with Dextran Sulfate] results in decreased expression of OR2A57 mRNA (PMID 29950665)
- [titanium dioxide co-treated with Azoxymethane co-treated with Dextran Sulfate] results in decreased expression of OR2AD1 mRNA (PMID 29950665)
- [titanium dioxide co-treated with Azoxymethane co-treated with Dextran Sulfate] results in decreased expression of OR2AG17 mRNA (PMID 29950665)
- [titanium dioxide co-treated with Azoxymethane co-treated with Dextran Sulfate] results in decreased expression of OR2AG2 mRNA (PMID 29950665)
- [titanium dioxide co-treated with Azoxymethane co-treated with Dextran Sulfate] results in increased expression of OR2AJ5 mRNA (PMID 29950665)
- [titanium dioxide co-treated with Azoxymethane co-treated with Dextran Sulfate] affects the expression of OR2AK4 mRNA (PMID 29950665)
- [titanium dioxide co-treated with Azoxymethane co-treated with Dextran Sulfate] results in increased expression of OR2AV9 mRNA (PMID 29950665)
- [titanium dioxide co-treated with Azoxymethane co-treated with Dextran Sulfate] results in increased expression of OR2B4 mRNA (PMID 29950665)
- [titanium dioxide co-treated with Azoxymethane co-treated with Dextran Sulfate] results in decreased expression of OR2B7 mRNA (PMID 29950665)
- [titanium dioxide co-treated with Azoxymethane co-treated with Dextran Sulfate] affects the expression of OR2D2B mRNA (PMID 29950665)
- [titanium dioxide co-treated with Azoxymethane co-treated with Dextran Sulfate] results in decreased expression of OR2D3B mRNA (PMID 29950665)
- [titanium dioxide co-treated with Azoxymethane co-treated with Dextran Sulfate] results in decreased expression of OR2F2 mRNA (PMID 29950665)
- [titanium dioxide co-treated with Azoxymethane co-treated with Dextran Sulfate] results in increased expression of OR2G1 mRNA (PMID 29950665)
- [titanium dioxide co-treated with Azoxymethane co-treated with Dextran Sulfate] results in decreased expression of OR2L13 mRNA (PMID 29950665)
- [titanium dioxide co-treated with Azoxymethane co-treated with Dextran Sulfate] results in increased expression of OR2L13B mRNA (PMID 29950665)
- [titanium dioxide co-treated with Azoxymethane co-treated with Dextran Sulfate] results in decreased expression of OR2O1 mRNA (PMID 29950665)
- [titanium dioxide co-treated with Azoxymethane co-treated with Dextran Sulfate] results in increased expression of OR2R11 mRNA (PMID 29950665)
- [titanium dioxide co-treated with Azoxymethane co-treated with Dextran Sulfate] results in decreased expression of OR2R3 mRNA (PMID 29950665)
- [titanium dioxide co-treated with Azoxymethane co-treated with Dextran Sulfate] results in increased expression of OR2T26 mRNA (PMID 29950665)
- [titanium dioxide co-treated with Azoxymethane co-treated with Dextran Sulfate] results in decreased expression of OR2T43 mRNA (PMID 29950665)
- [titanium dioxide co-treated with Azoxymethane co-treated with Dextran Sulfate] results in decreased expression of OR2T48 mRNA (PMID 29950665)
- [titanium dioxide co-treated with Azoxymethane co-treated with Dextran Sulfate] results in decreased expression of OR2V2 mRNA (PMID 29950665)
- [titanium dioxide co-treated with Azoxymethane co-treated with Dextran Sulfate] results in increased expression of OR2W4 mRNA (PMID 29950665)
- [titanium dioxide co-treated with Azoxymethane co-treated with Dextran Sulfate] results in decreased expression of OR2Y14 mRNA (PMID 29950665)
- [titanium dioxide co-treated with Azoxymethane co-treated with Dextran Sulfate] results in decreased expression of OR2Y15 mRNA (PMID 29950665)
- [titanium dioxide co-treated with Azoxymethane co-treated with Dextran Sulfate] results in increased expression of OR2Y1G mRNA (PMID 29950665)
- [titanium dioxide co-treated with Azoxymethane co-treated with Dextran Sulfate] results in increased expression of OR2Z8 mRNA (PMID 29950665)
- [titanium dioxide co-treated with Azoxymethane co-treated with Dextran Sulfate] results in decreased expression of OR2Z9 mRNA (PMID 29950665)
- [titanium dioxide co-treated with Azoxymethane co-treated with Dextran Sulfate] results in decreased expression of OR3A1D mRNA (PMID 29950665)
- [titanium dioxide co-treated with Azoxymethane co-treated with Dextran Sulfate] results in increased expression of OR3A4 mRNA (PMID 29950665)
- [titanium dioxide co-treated with Azoxymethane co-treated with Dextran Sulfate] results in decreased expression of OR4B1B mRNA (PMID 29950665)
- [titanium dioxide co-treated with Azoxymethane co-treated with Dextran Sulfate] results in increased expression of OR4B1D mRNA (PMID 29950665)
- [titanium dioxide co-treated with Azoxymethane co-treated with Dextran Sulfate] results in increased expression of OR4C10B mRNA (PMID 29950665)
- [titanium dioxide co-treated with Azoxymethane co-treated with Dextran Sulfate] results in increased expression of OR4C112 mRNA (PMID 29950665)
- [titanium dioxide co-treated with Azoxymethane co-treated with Dextran Sulfate] results in decreased expression of OR4C113 mRNA (PMID 29950665)
- [titanium dioxide co-treated with Azoxymethane co-treated with Dextran Sulfate] results in decreased expression of OR4C117 mRNA (PMID 29950665)
- [titanium dioxide co-treated with Azoxymethane co-treated with Dextran Sulfate] affects the expression of OR4C121 mRNA (PMID 29950665)
- [titanium dioxide co-treated with Azoxymethane co-treated with Dextran Sulfate] results in decreased expression of OR4C123 mRNA (PMID 29950665)
- [titanium dioxide co-treated with Azoxymethane co-treated with Dextran Sulfate] results in decreased expression of OR4C124 mRNA (PMID 29950665)
- [titanium dioxide co-treated with Azoxymethane co-treated with Dextran Sulfate] results in increased expression of OR4C127 mRNA (PMID 29950665)
- [titanium dioxide co-treated with Azoxymethane co-treated with Dextran Sulfate] results in decreased expression of OR4C15 mRNA (PMID 29950665)
- [titanium dioxide co-treated with Azoxymethane co-treated with Dextran Sulfate] results in increased expression of OR4C58 mRNA (PMID 29950665)
- [titanium dioxide co-treated with Azoxymethane co-treated with Dextran Sulfate] results in increased expression of OR4E2 mRNA (PMID 29950665)
- [titanium dioxide co-treated with Azoxymethane co-treated with Dextran Sulfate] affects the expression of OR4E5 mRNA (PMID 29950665)
- [titanium dioxide co-treated with Azoxymethane co-treated with Dextran Sulfate] results in decreased expression of OR4F14D mRNA (PMID 29950665)
- [titanium dioxide co-treated with Azoxymethane co-treated with Dextran Sulfate] results in decreased expression of OR4F15 mRNA (PMID 29950665)
- [titanium dioxide co-treated with Azoxymethane co-treated with Dextran Sulfate] results in decreased expression of OR4F58 mRNA (PMID 29950665)
- [titanium dioxide co-treated with Azoxymethane co-treated with Dextran Sulfate] results in increased expression of OR4G17 mRNA (PMID 29950665)
- [titanium dioxide co-treated with Azoxymethane co-treated with Dextran Sulfate] results in decreased expression of OR4K36 mRNA (PMID 29950665)
